Reaction class: C5a-C6a:N1b+*-*+O6a:C1c+O5a-C1c+O6a
KEGG reaction class RC00141 (atom-type changes at the reaction centre, the different atoms and the matched atoms)

Substrate-product pairs:
  L-Alanine / Bacilysin
  Glutathione / gamma-L-Glutamyl-L-cysteine
  L-Arginine / L-Arginyl-L-amino acid
  L-Tyrosine / Kyotorphin
  L-Tyrosine / N6,N6,O-Tridemethylpuromycin-5'-phosphate
  L-Cysteine / Cys-Gly
  L-Cysteine / 1-O-[2-(L-Cysteinamido)-2-deoxy-alpha-D-glucopyranosyl]-1D-myo-inositol
  D-Alanine / D-Alanyl-D-alanine
  D-Alanine / D-Alanyl-alanyl-poly(glycerolphosphate)
  D-Alanine / D-Alanyl-D-serine
  L-Amino acid / L-Aminoacyl-L-amino acid
  (R)-Pantoate / Pantothenate
  gamma-L-Glutamyl-L-cysteine / gamma-L-Glutamyl-L-cysteinyl-beta-alanine
  UDP-N-acetylmuramoyl-L-alanyl-D-glutamate / UDP-N-acetylmuramoyl-L-alanine
  N-Acetyl-L-aspartate / N-Acetylaspartylglutamate
  N-Acetyl-L-aspartate / N-Acetylaspartylglutamylglutamate
  UDP-N-acetylmuramate / UDP-N-acetylmuramoyl-L-alanine
  UDP-N-acetylmuramate / UDP-N-acetylmuramoyl-L-alanyl-gamma-D-glutamyl-meso-2,6-diaminopimelate
  5,6,7,8-Tetrahydromethanopterin / Tetrahydrosarcinapterin
  alpha-Tubulin / Detyrosinated alpha-tubulin
  Methylmalonate / 3-Oxo-3-ureidoisobutyrate
  N-Acetylmuramate / N-Acetylmuramoyl-Ala
  L-Cysteine-S-conjugate / R-S-Cysteinylglycine
  N-Benzoyl-D-arginine / N-Benzoyl-D-arginine-4-nitroanilide
  D-4'-Phosphopantothenate / (R)-4-Phosphopantoate
  Protein C-terminal S-farnesyl-L-cysteine / S-Farnesyl protein
  L-Phosphinothricin / Bialaphos
  UDPMurNAc(oyl-L-Ala-D-gamma-Glu-L-Lys-D-Ala-D-Ala) / UDP-N-acetylmuramoyl-L-alanyl-gamma-D-glutamyl-L-lysine
  UDPMurNAc(oyl-L-Ala-D-gamma-Glu-L-Lys-D-Ala-D-Ala) / UDP-N-acetylmuramoyl-L-alanyl-D-glutamyl-L-lysyl-D-alanine
  UDP-N-acetylmuramoyl-L-alanyl-D-gamma-glutamyl-meso-2,6-diaminopimeloyl-D-alanine / UDP-N-acetylmuramoyl-L-alanyl-D-glutamyl-6-carboxy-L-lysyl-D-alanyl-D-alanine

Reactions:
  ATP + gamma-L-Glutamyl-L-2-aminobutyrate + Glycine <=> ADP + Orthophosphate + Ophthalmate (R10994)
  Coenzyme F420-0 + GTP + L-Glutamate <=> Coenzyme F420-1 + GDP + Orthophosphate (R09399)
  UDP-N-acetylmuramoyl-L-alanyl-D-glutamyl-6-carboxy-L-lysyl-D-alanyl-D-alanine + H2O <=> UDP-N-acetylmuramoyl-L-alanyl-D-gamma-glutamyl-meso-2,6-diaminopimeloyl-D-alanine + D-Alanine (R08850)
  N-Acetylaspartylglutamate + H2O <=> N-Acetyl-L-aspartate + L-Glutamate (R10687)
  2 ATP + N-Acetyl-L-aspartate + 2 L-Glutamate <=> 2 ADP + 2 Orthophosphate + N-Acetylaspartylglutamylglutamate (R10679)
  ATP + 3-{[(2E)-4-Amino-4-oxobut-2-enoyl]amino}-L-alanine + L-Valine <=> ADP + Orthophosphate + Dapdiamide A (R10942)
  1-O-(2-Amino-2-deoxy-alpha-D-glucopyranosyl)-1D-myo-inositol + L-Cysteine + ATP <=> 1-O-[2-(L-Cysteinamido)-2-deoxy-alpha-D-glucopyranosyl]-1D-myo-inositol + AMP + Diphosphate (R09591)
  3-Oxo-3-ureidoisobutyrate + H2O <=> Methylmalonate + Urea (R10778)
  ATP + Detyrosinated alpha-tubulin + L-Tyrosine <=> alpha-Tubulin + ADP + Orthophosphate (R04730)
  ATP + 3-{[(2E)-4-Amino-4-oxobut-2-enoyl]amino}-L-alanine + L-Leucine <=> ADP + Orthophosphate + Dapdiamide C (R10944)
  L-Lysine + (2R,3R)-3-Methylornithine + ATP <=> (2R,3R)-3-Methylornithinyl-N6-lysine + Products of ATP breakdown (R10011)
  D-Alanine + D-Serine + ATP <=> D-Alanyl-D-serine + ADP + Orthophosphate (R09595)
  R-S-Cysteinylglycine + H2O <=> S-Substituted L-cysteine + Glycine (R04951)
  ATP + UDP-N-acetylmuramate + L-Alanyl-gamma-D-glutamyl-meso-2,6-diaminoheptanedioate <=> ADP + Orthophosphate + UDP-N-acetylmuramoyl-L-alanyl-gamma-D-glutamyl-meso-2,6-diaminopimelate (R10901)
  N-Acetyldemethylphosphinothricin + 2 L-Alanine + 3 ATP + H2O <=> N-Acetyldemethylphosphinothricin tripeptide + 3 AMP + 3 Diphosphate (R08872)
  ATP + Tabtoxinine-beta-lactam + L-Threonine <=> ADP + Orthophosphate + Tabtoxin (R10892)
  N-Acetylaspartylglutamylglutamate + H2O <=> N-Acetylaspartylglutamate + L-Glutamate (R10688)
  ATP + N(beta)-Epoxysuccinamoyl-DAP + L-Valine <=> ADP + Orthophosphate + N(beta)-Epoxysuccinamoyl-DAP-Val (R10941)
  Pantothenate + H2O <=> (R)-Pantoate + beta-Alanine (R02474)
  ATP + D-Alanine + Alanyl-poly(glycerolphosphate) <=> ADP + Orthophosphate + D-Alanyl-alanyl-poly(glycerolphosphate) (R04369)
  ATP + L-Tyrosine + L-Arginine <=> AMP + Diphosphate + Kyotorphin (R00735)
  5 ATP + 3 L-4-Hydroxyphenylglycine + L-Arginine + L-Serine + H2O <=> 5 AMP + 5 Diphosphate + Nocardicin G + L-4-Hydroxyphenylglycyl-L-arginine (R10880)
  ATP + (R)-Pantoate + beta-Alanine <=> ADP + Orthophosphate + Pantothenate (R10821)
  [L-Asp(4-L-Arg)]n+1(n) + H2O <=> [L-Asp(4-L-Arg)]n(n-1) + L-Asp(4-L-Arg) (R09722)
  ATP + UDP-N-acetylmuramoyl-L-alanyl-gamma-D-glutamyl-L-lysine + D-Alanyl-D-alanine <=> ADP + Orthophosphate + UDPMurNAc(oyl-L-Ala-D-gamma-Glu-L-Lys-D-Ala-D-Ala) (R04573)
  ATP + UDP-N-acetylmuramate + L-Alanine <=> ADP + Orthophosphate + UDP-N-acetylmuramoyl-L-alanine (R03193)
  ATP + L-Arginine + L-Amino acid <=> ADP + Orthophosphate + L-Arginyl-L-amino acid (R11085)
  ATP + (R)-Pantoate + beta-Alanine <=> AMP + Diphosphate + Pantothenate (R02473)
  S-Farnesyl protein + H2O <=> Protein C-terminal S-farnesyl-L-cysteine + Peptide (R09845)
  3'-Amino-3'-deoxy-AMP + L-Tyrosine <=> N6,N6,O-Tridemethylpuromycin-5'-phosphate (R05671)
  N-Acetylmuramoyl-Ala + H2O <=> N-Acetylmuramate + L-Alanine (R04112)
  Bialaphos <=> L-Phosphinothricin (R11481)
  Leukotriene D4 + H2O <=> Leukotriene E4 + Glycine (R05055)
  R-S-Cysteinylglycine + H2O <=> L-Cysteine-S-conjugate + Glycine (R12514)
  UDPMurNAc(oyl-L-Ala-D-gamma-Glu-L-Lys-D-Ala-D-Ala) + H2O <=> UDP-N-acetylmuramoyl-L-alanyl-D-glutamyl-L-lysyl-D-alanine + D-Alanine (R04611)
  Tabtoxin + H2O <=> Tabtoxinine-beta-lactam + L-Threonine (R10891)
  N-Benzoyl-D-arginine-4-nitroanilide + H2O <=> N-Benzoyl-D-arginine + 4-Nitroaniline (R04113)
  ATP + UDP-N-acetylmuramoyl-L-alanyl-gamma-D-glutamyl-meso-2,6-diaminopimelate + D-Alanyl-D-alanine <=> ADP + Orthophosphate + UDP-N-acetylmuramoyl-L-alanyl-D-glutamyl-6-carboxy-L-lysyl-D-alanyl-D-alanine (R04617)
  ATP + N-Acetyl-L-aspartate + L-Glutamate <=> ADP + Orthophosphate + N-Acetylaspartylglutamate (R10678)
  ATP + N-Acetylaspartylglutamate + L-Glutamate <=> ADP + Orthophosphate + N-Acetylaspartylglutamylglutamate (R10693)
  ATP + UDP-N-acetylmuramoyl-L-alanine + L-Glutamate <=> ADP + Orthophosphate + UDP-N-acetyl-alpha-D-muramoyl-L-alanyl-L-glutamate (R12272)
  L-Anticapsin + L-Alanine + ATP <=> Bacilysin + Orthophosphate + ADP (R11064)
  ATP + 5,6,7,8-Tetrahydromethanopterin + L-Glutamate <=> ADP + Orthophosphate + Tetrahydrosarcinapterin (R09594)
  ATP + [L-Asp(4-L-Arg)]n + L-Aspartate <=> ADP + Orthophosphate + [L-Asp(4-L-Arg)]n-L-Asp (R09592)
  ATP + L-Amino acid + L-Amino acid <=> ADP + Orthophosphate + L-Aminoacyl-L-amino acid (R07642)
  ATP + (R)-4-Phosphopantoate + beta-Alanine <=> AMP + Diphosphate + D-4'-Phosphopantothenate (R09379)
  ATP + 2 D-Alanine <=> ADP + Orthophosphate + D-Alanyl-D-alanine (R01150)
  ATP + gamma-L-Glutamyl-L-cysteine + beta-Alanine <=> ADP + Orthophosphate + gamma-L-Glutamyl-L-cysteinyl-beta-alanine (R02741)
  ATP + 3-{[(2E)-4-Amino-4-oxobut-2-enoyl]amino}-L-alanine + L-Isoleucine <=> ADP + Orthophosphate + Dapdiamide B (R10943)
  ATP + gamma-L-Glutamyl-L-cysteine + Glycine <=> ADP + Orthophosphate + Glutathione (R00497)
  Cys-Gly + H2O <=> L-Cysteine + Glycine (R00899)
  D-Alanyl-D-alanine + H2O <=> 2 D-Alanine (R07651)
  ATP + UDP-N-acetylmuramoyl-L-alanine + D-Glutamate <=> ADP + Orthophosphate + UDP-N-acetylmuramoyl-L-alanyl-D-glutamate (R02783)
  Mycothiol S-conjugate + H2O <=> S-Substituted N-acetyl-L-cysteine + 1-O-(2-Amino-2-deoxy-alpha-D-glucopyranosyl)-1D-myo-inositol (R10617)

Pathways:
  Pyrimidine metabolism (rn00240)
  Alanine, aspartate and glutamate metabolism (rn00250)
  Monobactam biosynthesis (rn00261)
  Cysteine and methionine metabolism (rn00270)
  Lysine biosynthesis (rn00300)
  Phosphonate and phosphinate metabolism (rn00440)
  D-Amino acid metabolism (rn00470)
  Glutathione metabolism (rn00480)
  Peptidoglycan biosynthesis (rn00550)
  Arachidonic acid metabolism (rn00590)
  Methane metabolism (rn00680)
  Pantothenate and CoA biosynthesis (rn00770)
  Folate biosynthesis (rn00790)
  Terpenoid backbone biosynthesis (rn00900)
  Biosynthesis of various antibiotics (rn00998)
  Metabolic pathways (rn01100)
  Biosynthesis of secondary metabolites (rn01110)
  Microbial metabolism in diverse environments (rn01120)
  Biosynthesis of cofactors (rn01240)

Orthologs:
  leucyl aminopeptidase [EC:3.4.11.1] (K01255)
  aminopeptidase N [EC:3.4.11.2] (K01256)
  dipeptidase D [EC:3.4.13.-] (K01270)
  peptidoglycan recognition protein (K01446)
  N-acetylmuramoyl-L-alanine amidase [EC:3.5.1.28] (K01447)
  N-acetylmuramoyl-L-alanine amidase [EC:3.5.1.28] (K01448)
  cell wall hydrolase (K01449)
  Alr-MurF fusion protein [EC:5.1.1.1 6.3.2.10] (K01798)
  pantoate--beta-alanine ligase [EC:6.3.2.1] (K01918)
  glutathione synthase [EC:6.3.2.3] (K01920)
  D-alanine-D-alanine ligase [EC:6.3.2.4] (K01921)
  UDP-N-acetylmuramate--alanine ligase [EC:6.3.2.8] (K01924)
  UDP-N-acetylmuramoylalanine--D-glutamate ligase [EC:6.3.2.9] (K01925)
  UDP-N-acetylmuramoyl-tripeptide--D-alanyl-D-alanine ligase [EC:6.3.2.10] (K01929)
  MbtH protein (K05375)
  STE24 endopeptidase [EC:3.4.24.84] (K06013)
  PepB aminopeptidase [EC:3.4.11.23] (K07751)
  intramembrane prenyl-peptidase [EC:3.4.26.1] (K08658)
  4-phosphopantoate---beta-alanine ligase [EC:6.3.2.36] (K09722)
  aminopeptidase N [EC:3.4.11.2] (K11140)
  cytosol aminopeptidase [EC:3.4.11.1 3.4.11.5] (K11142)
  coenzyme F420-0:L-glutamate ligase / coenzyme F420-1:gamma-L-glutamate ligase [EC:6.3.2.31 6.3.2.34] (K12234)
  puromycin biosynthesis protein Pur6 (K12631)
  phosphinothricin tripeptide synthetase PhsA (K12911)
  phosphinothricin tripeptide synthetase phsB [EC:6.2.1.67] (K12912)
  phosphinothricin tripeptide synthetase PhsC (K12913)
  L-alanine-L-anticapsin ligase [EC:6.3.2.49] (K13037)
  cyanophycinase [EC:3.4.15.6] (K13282)
  pantoate ligase / CMP/dCMP kinase [EC:6.3.2.1 2.7.4.25] (K13799)
  glutamate carboxypeptidase II (folate hydrolase 1) [EC:3.4.17.21] (K14592)
  Cys-Gly metallodipeptidase DUG1 [EC:3.4.13.-] (K15428)
  tetrahydromethanopterin:alpha-L-glutamate ligase [EC:6.3.2.33] (K15740)
  MurE/MurF fusion protein [EC:6.3.2.13 6.3.2.10] (K15792)
  3-methylornithine--L-lysine ligase [EC:6.3.2.59] (K16181)
  beta-citrylglutamate/N-acetylaspartylglutamate synthase [EC:6.3.1.17 6.3.2.41] (K18310)
  N-acetylaspartylglutamate/N-acetylaspartylglutamylglutamate synthase [EC:6.3.2.41 6.3.2.42] (K18311)
  nocardicin nonribosomal peptide synthetase NocA (K19102)
  nocardicin nonribosomal peptide synthetase NocB (K19103)
  putative tabtoxin peptidase [EC:3.4.-.-] (K19111)
  L-Amino acid ligase [EC:6.3.2.-] (K19112)
  ureidomalonase [EC:3.5.1.95] (K19795)
  glutathione synthase [EC:6.3.2.3] (K21456)
  dapdiamide synthase [EC:6.3.2.47] (K22114)
  UDP-N-acetylmuramoyl-L-alanine---L-glutamate ligase [EC:6.3.2.53] (K23169)
  dehydro coenzyme F420 reductase / coenzyme F420-0:L-glutamate ligase / coenzyme F420-1:gamma-L-glutamate ligase [EC:1.3.8.17 6.3.2.31 6.3.2.34] (K24998)
  glutamate---cysteine ligase / glutathione synthase [EC:6.3.2.2 6.3.2.3] (K28983)
